Regulator: HOMER
Type: protein family
Organism: Homo sapiens
Identifier: SIGNOR-PF59
Members: HOMER1, HOMER2, HOMER3

Targets:
HOMER (protein family) up-regulates the activity of SHANK1 by binding. PMID 17243894
HOMER (protein family) up-regulates the activity of SHANK3 by binding. PMID 17243894